SARS-CoV-2 infection of islet B cells: Evidence and implications
SARS-CoV-2 infection of islet β cells: Evidence and implications. Amy L. Clark, et al. Cell Rep Med. 2021 Aug 17;2(8):100380. PMC8372480, F1

SARS-CoV-2 virus infects human β cells, causing cell death and transdifferentiation leading to reduced insulin outputUpon infection with SARS-CoV-2 virus, human islets activate the mitogen-activated protein kinase (MAPK) signaling pathway (left) and the integrated stress response pathway (right), highlighted by key phosphorylation events (indicated by orange circles on JNK/p38, PKR, and eIF2alpha). Activation of these pathways lead to β cell apoptosis and transdifferentiation, respectively, resulting in decreased β cell insulin levels and lower glucose-stimulated insulin secretion. JNK, c-Jun N-terminal kinase; PAK, p21-activated kinase; PKR, protein kinase R; eIF2alpha, eukaryotic translation initiation factor 2 alpha.

Text mining of the figure suggests these Homo sapiens genes: NRP1, ACE2, TMPRSS2
